Pathway: protein ubiquitination
Organism: Trichoderma harzianum (Hypocrea lixii)

Class: Protein modification

Member: Ubiquitin-conjugating enzyme E2 2, gene UBC2, UniProt Q58FS2, EC 2.3.2.23
  S-ubiquitinyl-[E1 ubiquitin-activating enzyme]-L-cysteine + [E2 ubiquitin-conjugating enzyme]-L-cysteine = [E1 ubiquitin-activating enzyme]-L-cysteine + S-ubiquitinyl-[E2 ubiquitin-conjugating enzyme]-L-cysteine.
  Location: Cytoplasm. Nucleus
  Evidence for the pathway: by sequence model
